Source: MetaCyc pathway diagram

Processes:
1. tyr + 2-oxoglutarate <=> glu + 4-hydroxyphenylpyruvate
   catalysed by: PhhC; TAT; AroJ (inhibited by glu); tryptophan aminotransferase [cytoplasm]; AspC; tyrosine aminotransferase (inhibited by (R)-3- (3,4-dihydroxyphenyl)lactate, carboxymethoxylamine, α-aminooxy-β-phenylpropanoate); tyrosine aminotransferase; tyrosine aminotransferase (inhibited by α-aminooxy-β-phenylpropanoate, (R)-3- (3,4-dihydroxyphenyl)lactate, carboxymethoxylamine); TyrB (needs or is activated by PLP) (inhibited by leu, 3-methyl-2-oxobutanoate, tyr); aromatic amino acid aminotransferase I; AtrD
2. 4-hydroxyphenylpyruvate + NADH + H+ => NAD+ + 3-(4-hydroxyphenyl)lactate
   catalysed by: hydroxyphenylpyruvate reductase
3. 3-(4-hydroxyphenyl)lactate => H2O + 4-coumarate
4. 4-coumaroyl-CoA + NAD+ + coenzyme A + H2O => H+ + NADH + acetyl-CoA + 4-hydroxybenzoyl-CoA
   catalysed by: 4-coumaroyl-CoA deacetylase
5. 4-hydroxybenzoyl-CoA + H2O => H+ + 4-hydroxybenzoate + coenzyme A
   catalysed by: FcbC
6. 4-coumaroyl-CoA + AMP + diphosphate => ATP + 4-coumarate + coenzyme A
   catalysed by: 4-coumarate coenzyme A ligase; cinnamate:CoA ligase [peroxisome]; 4-coumarate coenzyme A ligase 1; 4-coumarate coenzyme A ligase (needs or is activated by Mg2+); 4-coumarate--CoA ligase 1; CouB; 4CL2; cinnamate:CoA ligase [peroxisome] (needs or is activated by Mg2+ [peroxisome], K+ [peroxisome]); FerA; 4CL3; sinapate coenzyme A ligase / 4-coumarate coenzyme A ligase

This is the pathway 4-hydroxybenzoate biosynthesis I (eukaryotes)

Identifier: PWY-5754
